ACTH
Type: peptide, approved drug

Targets:
MC1 receptor [MC1R] (agonist; pKi 8.6; human; PMID 7774675)
MC3 receptor [MC3R] (agonist; pKi 7.1; human; PMID 7774675)
MC4 receptor [MC4R] (agonist; pKi 6.2; human; PMID 8884876)
MC5 receptor [MC5R] (agonist; pKi 5.0; human; PMID 7774675)